# Substance abuse problem
Organism: Homo sapiens
Source: DisGeNet, disease

Members (118):
- ABCC4, ABLIM1, ADARB2, AFF3, AGBL4, AKAP7, ANO4, APPL2, ASTN1, ATP1B1, BCAR3, BPIFA2, C19orf18, C5orf63, CADPS2, CCDC91, CD274, CDCP1, CDH13, CERS6, CFTR, CHCHD3, CHD1L, CHRM2, CHRNA5, CNR1, COLEC12, CSMD1, CSMD3, CSRNP3, CSRP3, CTNNA3, CXCL14, CYP2C19, CYP2D6, DDX1, DNAH8, DOCK1, DRD2, DSCAM, EHHADH, EIPR1, ETV6, FAAH, FAM184A, FAM184B, FARP1, FHIT, FHOD3, FKBP15
- FRMD4A, GBA3, GRIA4, GRIK2, GRM5, GRM7, HSPA12A, HYCC1, INSR, KLF12, LDLRAD3, LIMCH1, LRMDA, MACROD2, MKNK1, MPC1, MPP7, MSRA, MYO5C, MYO6, NME7, NPY, NRCAM, NRXN3, OPRD1, OPRM1, OR51E1, PACS1, PARVA, PATJ, PBX1, PCDH15, PDE1C, PIWIL1, PLA2R1, PLG, PMAIP1, POLR1D, PRKCE, PRKCH, PRPF4, QSOX1, RAD51B, RHBDD3, RTL6, SAMD4A, SEMA6D, SLC10A2, SLC22A3, SLC2A13
- SLC45A2, SLC6A4, SLK, SPMIP5, SYNE1, TENM2, THSD4, TIAM2, TMPRSS7, TTC21B, WDR11, XKR4, XPO6, XYLT1, ZNF366, ZNF385D, ZNF606, ZNF804A